Organism: Homo sapiens
Source: miRTarBase
Content: experimentally tested microRNA to target interactions; genes are those of the organism named

Weak evidence from HITS-CLIP, PMID 19536157 (4):
- CD209 (CD209 molecule)
- CHERP (calcium homeostasis endoplasmic reticulum protein)
- GRAMD2B (GRAM domain containing 2B)
- MUC21 (mucin 21, cell surface associated)

Weak evidence from HITS-CLIP, PMID 21572407 (4):
- NWD1 (NACHT and WD repeat domain containing 1)
- PPFIBP1 (PPFIB scaffold protein 1)
- SLC30A7 (solute carrier family 30 member 7)
- WNK3 (WNK lysine deficient protein kinase 3)

Weak evidence from HITS-CLIP, PMID 23313552 (12):
AMMECR1L, CNEP1R1, CYB561, DCAF7, SOD2, KIAA0513, CRAMP1, UBXN7, GPR137C, CAMSAP1, SNX19, FKBP15

Weak evidence from HITS-CLIP, PMID 23706177 (3):
DIP2A, MTHFD1, UBXN2A

Weak evidence from HITS-CLIP, PMID 23824327 (23):
TAOK3, HRK, AUTS8, C19orf44, COL12A1, ZZZ3, ENAH, TMTC1, PEX26, SPOP, CCDC127, EMP2, AVPR1A, PTPN14, VCF1, RAB30, RAB23, ODF4, NHLRC2, ZNF429, DNAJC21, ZBTB33, MLLT6

Weak evidence from HITS-CLIP, PMID 27418678 (3):
RPRD2 LRTM1 LAMP2

Weak evidence from PAR-CLIP, PMID 20371350 (19):
- ACVR2A (activin A receptor type 2A)
- CBX3 (chromobox 3)
- CCDC80 (coiled-coil domain containing 80)
- CEP43 (centrosomal protein 43)
- CLVS2 (clavesin 2)
- DESI1 (desumoylating isopeptidase 1)
- HCFC2 (host cell factor C2)
- KCNJ2 (potassium inwardly rectifying channel subfamily J member 2)
- MAPK8 (mitogen-activated protein kinase 8)
- NFYA (nuclear transcription factor Y subunit alpha)
- PRNP (prion protein (Kanno blood group))
- RRAGD (Ras related GTP binding D)
- SNRPD3 (small nuclear ribonucleoprotein D3 polypeptide)
- TMEM41A (transmembrane protein 41A)
- TMPPE (transmembrane protein with metallophosphoesterase domain)
- ZDHHC18 (zDHHC palmitoyltransferase 18)
- ZMYND11 (zinc finger MYND-type containing 11)
- ZNF107 (zinc finger protein 107)
- ZNF680 (zinc finger protein 680)

Weak evidence from PAR-CLIP, PMID 21572407 (64):
ACBD5, AGO3, ARC, ARHGAP12, ARL8A, BMP3, CALM1, CEP55, CFL2, CHEK2, CHIC1, CYP2U1, DBN1, E2F8, EDEM1, ELMOD2, ENPP4, ESYT1, ETS2, EVI5L, FBXO8, GATA6, GDNF, GIGYF1, GNPTAB,
HBP1, HNRNPF, INCENP, ITGA2, LCLAT1, MARCKS, MAVS, MBNL1, MBNL3, MCC, MFF, MKX, MLEC, MYBL1, MYZAP, NDRG1, NKAPD1, PAICS, POGZ, PRKACB, RCAN2, RORA, SAMD8, SFTPA1, SLC6A8,
STOX2, TENT2, TNFRSF11A, TRIM33, USP13, WASL, WBP4, WDR26, ZBTB18, ZNF367, ZNF598, ZNF678, ZNF772, ZXDA

Weak evidence from PAR-CLIP, PMID 22012620 (15):
ADARB2, ADSS2, ANKRD50, CCNL2, CDK19, FAM241A, GRAMD4, LINC00598, LINC02873, MALT1, NUP58, RAB8B, RAVER2, TEAD1, ZNF93

Weak evidence from PAR-CLIP, PMID 22100165 (8):
- ADRB1 (adrenoceptor beta 1)
- CRYBG3 (crystallin beta-gamma domain containing 3)
- FOXP1 (forkhead box P1)
- OTUD7A (OTU deubiquitinase 7A)
- POLI (DNA polymerase iota)
- RCC2 (regulator of chromosome condensation 2)
- ZNF525 (zinc finger protein 525)
- ZNF701 (zinc finger protein 701)

Weak evidence from PAR-CLIP, PMID 22291592 (1):
- ARIH1 (ariadne RBR E3 ubiquitin protein ligase 1)

Weak evidence from PAR-CLIP, PMID 23446348 (37):
- AGFG1 (ArfGAP with FG repeats 1)
- CEP350 (centrosomal protein 350)
- CREBL2 (cAMP responsive element binding protein like 2)
- DEK (DEK proto-oncogene)
- ELOVL5 (ELOVL fatty acid elongase 5)
- ERCC4 (ERCC excision repair 4, endonuclease catalytic subunit)
- F8A2 (coagulation factor VIII associated 2)
- F8A3 (coagulation factor VIII associated 3)
- FYRD1 (FYRN and FYRC domains INO80 complex interactor 1)
- GRB10 (growth factor receptor bound protein 10)
- IMPA1 (inositol monophosphatase 1)
- ITM2C (integral membrane protein 2C)
- KPNA6 (karyopherin subunit alpha 6)
- LAPTM4B (lysosomal protein transmembrane 4 beta)
- LDLR (low density lipoprotein receptor)
- LNPEP (leucyl and cystinyl aminopeptidase)
- LRRC55 (leucine rich repeat containing 55)
- MCM7 (minichromosome maintenance complex component 7)
- MCRIP2 (MAPK regulated corepressor interacting protein 2)
- MED12L (mediator complex subunit 12L)
- MOB1B (MOB kinase activator 1B)
- MTHFD2 (methylenetetrahydrofolate dehydrogenase (NADP+ dependent) 2, methenyltetrahydrofolate cyclohydrolase)
- NIPA1 (NIPA magnesium transporter 1)
- PPTC7 (protein phosphatase targeting COQ7)
- PSMA2 (proteasome 20S subunit alpha 2)
- QKI (QKI, KH domain containing RNA binding)
- RAN (RAN, member RAS oncogene family)
- RNF11 (ring finger protein 11)
- RNF111 (ring finger protein 111)
- SF3B3 (splicing factor 3b subunit 3)
- SMAD4 (SMAD family member 4)
- SPART (spartin)
- UBE2D3 (ubiquitin conjugating enzyme E2 D3)
- UBN2 (ubinuclein 2)
- ZNF154 (zinc finger protein 154)
- ZNF691 (zinc finger protein 691)
- ZNRF2 (zinc and ring finger 2)

Weak evidence from PAR-CLIP, PMID 23592263 (47):
STX16, ARPP19, MTMR6, BTF3L4, CGAS, MMGT1, CCND2, YY1, NFIB, WNT7B, ATP6V1B2, DLG5, TMBIM6, DICER1, BRWD3, EXT2, CCNA2, BLCAP, ARL5B, GMFB, DDX39B, WDR45B, H3-3B, ANKEF1, SMG1,
SLC48A1, H3-5, KIF13A, SOX4, PATL1, SELENOT, ELL2, LFNG, PPP2R5E, SEC23A, STX6, PITPNA, SGK1, EIF4EBP2, ZFYVE26, EOGT, CNOT4, MIGA2, FZD6, LRRC45, PDRG1, ANKRD11

Weak evidence from PAR-CLIP, PMID 23708386 (1):
ROCK1

Weak evidence from PAR-CLIP, PMID 24398324 (11):
PPP1R15B, SKIL, PTBP2, SEMA4C, CCNL1, PLEKHF2, SVOP, TUBB2A, ZNF622, G3BP2, NBPF11

Weak evidence from PAR-CLIP, PMID 26701625 (7):
FXR1, SECISBP2L, EREG, CALM3, ZBTB7B, CNNM2, TMEM68

Weak evidence from PAR-CLIP, PMID 27292025 (4):
- ATP6V0E1 (ATPase H+ transporting V0 subunit e1)
- EVC (EvC ciliary complex subunit 1)
- SLC45A4 (solute carrier family 45 member 4)
- SP140L (SP140 like nuclear body protein)

microRNA: hsa-miR-548aj-5p
